L-methionyl-L-seryl-Protein (cpd37181) in ModelSEED biochemistry

formula C8H16N2O3RS, charge 1; SMILES *C(=O)[C@H](CO)NC(=O)[C@@H]([NH3+])CCSC

Synonyms: Met-Ser(1+) residue; N-terminal L-methionyl-L-serine residue; an N-terminal-L-methionyl-L-seryl-[protein]; methionylseryl(1+) residue

MetaCyc L-methionyl-L-seryl-Protein; ChEBI 133401

Consumed in:
- Acetyl-CoA + L-methionyl-L-seryl-Protein <=> CoA + H+ (rxn44586)
- H2O + L-methionyl-L-seryl-Protein <=> L-Methionine + N-terminal-L-Serine (rxn45376)